MNXR131180: reaction in the MetaNetX namespace

Reaction: L-proline (MNXM114) + 4-nitroaniline (MNXM2087) = Prolyl-p-nitroanilide (MNXM165085) + H2O (WATER)
Mass and charge balanced.
Compounds:
- L-proline (MNXM114; chebi:60039), C5H9NO2, charge 0, SMILES O=C([O-])[C@@H]1CCC[NH2+]1
- 4-nitroaniline (MNXM2087; chebi:17064), C6H6N2O2, charge 0, SMILES NC1=CC=C([N+](=O)[O-])C=C1
- Prolyl-p-nitroanilide (MNXM165085; sabiorkM:20776), C11H13N3O3, charge 0, SMILES O=C(NC1=CC=C([N+](=O)[O-])C=C1)[C@@H]1CCCN1
- H2O (WATER; mnx:WATER), H2O, charge 0, SMILES [H]O[H]
EC numbers: 3.3.2.6 (leukotriene-A4 hydrolase); 3.4.11; 3.4.11.10 (bacterial leucyl aminopeptidase); 3.4.11.5 (prolyl aminopeptidase)

The same reaction in each source database:
- SABIO-RK 12236: H2O + Prolyl-p-nitroanilide = 4-Nitroaniline + Proline
